Reaction: 2-oxoglutarate [side 1] + dehydroepiandrosterone 3-sulfate [side 2] = 2-oxoglutarate [side 2] + dehydroepiandrosterone 3-sulfate [side 1]
Mass and charge balanced. Transport between compartments.
Compounds:
- 2-oxoglutarate (MNXM1368744; chebi:16810), C5H4O5, charge -2, SMILES O=C([O-])CCC(=O)C(=O)[O-]
- dehydroepiandrosterone 3-sulfate (MNXM736990; chebi:57905), C19H27O5S, charge -1, SMILES C[C@]12CC[C@H](OS(=O)(=O)[O-])CC1=CC[C@@H]1[C@@H]2CC[C@]2(C)C(=O)CC[C@@H]12

The same reaction in each source database:
- BiGG: 2-Oxoglutarate [extracellular] + Dehydroepiandrosterone sulfate [cytosol] = 2-Oxoglutarate [cytosol] + Dehydroepiandrosterone sulfate [extracellular]
- Rhea: dehydroepiandrosterone 3-sulfate(out) + 2-oxoglutarate(in) = dehydroepiandrosterone 3-sulfate(in) + 2-oxoglutarate(out)
- VMH: 2-Oxoglutarate [cytosol] + 3beta-hydroxyandrost-5-en-17-one 3-sulfate(1-) [extracellular] => 2-Oxoglutarate [extracellular] + 3beta-hydroxyandrost-5-en-17-one 3-sulfate(1-) [cytosol]

Names: HMR 9623

Source identifiers: BiGG HMR_9623, Rhea 72543, VMH HMR_9623
MetaNetX MNXR158896
